# ganetespib
Type: synthetic organic

Targets:
1. heat shock protein 90 alpha family class A member 1 [HSP90AA1] (inhibitor, inhibition; pIC50 8.3; human; PMID 23965125)
2. heat shock protein 90 alpha family class A member 1 [HSP90AA1] (inhibitor, inhibition; pKd 9.0; human)